uncharacterized protein
KEGG ortholog K09164

Functional classification
KEGG Orthology (KO) > Not Included in Pathway or Brite > Poorly characterized > Function unknown

Cross-references
COG: COG3358
